The suppression of the RNA silencing machinery of plants by pathogen-encoded RNA Silencing Suppressors: (a) The known effectors that affect host RNA silencing in P
The Elaboration of miRNA Regulation and Gene Regulatory Networks in Plant–Microbe Interactions. Sophie de Vries, et al. Genes (Basel). 2019 Apr;10(4):310. PMC6523410, F2

The suppression of the RNA silencing machinery of plants by pathogen-encoded RNA Silencing Suppressors: (a) The known effectors that affect host RNA silencing in P. syringae. AvrPto inhibits the association of BRASSINOSTEROID INSENSITIVE 1-associated receptor kinase 1 (BAK1) and FLAGELLIN-SENSITIVE 2 (FLS2), which results in the stabilization of pre-miRNAs and reduces miRNA abundance []. HopT1-1 interferes directly with the RNA silencing machinery by inhibiting the function of AGO1 []. Nucleotide-binding site-leucine-rich repeats (NBS-LRRs), TRANSPORT INHIBITOR RESPONSE 1 (TIR1) and COP1-interacting protein 4 (CIP4) are known targets of miRNAs that are affected by RNA silencing suppressors of P. syringae. (b) The known RNA silencing suppressors of Phytophthora sp. PSR1, a P. sojae-specific RNA silencing suppressor, interacts with PIP1. PIP1 is required for the correct assembly of the Dicing-bodies, which are the protein complexes that include DCL1. The destabilization of the Dicing-body results in reduced miRNA accumulation. PSR2 is conserved in several Phytophthora species. [,]. It binds and inhibits DRB4. DRB4 acts in the phasiRNA pathway, and PSR2 specifically reduces phasiRNAs that are secreted—likely via extracellular vesicles. These phasiRNAs have a target in Phytophthora and targeting impacts the virulence and sporulation of the pathogen []. (c) The function of the recently identified RNA silencing suppressor of Puccinia graminis f. sp. tritici (Pgt). PgtSR1 (SR1) negatively regulates siRNA biosynthesis and affects miRNA biogenesis. The miRNAs that were affected had targets that are associated with plant defense signalling, including several defense-associated transcription factors [].

Automatic matches of the figure's words to Homo sapiens gene names (unchecked): CTDSP2, TRIP10, CD302, CTDSPL, AGO1, BAK1
